Curated chemical-gene interactions, Comparative Toxicogenomics Database
Organism: Mus musculus

The compound results in decreased expression of protein:
- Bcl2, Bcl2l1, Mcl1 (PMID 25882087)

The compound results in increased activity of protein:
- Casp3, Casp7 (PMID 25882087)

The compound results in increased expression of protein:
- H2ax (PMID 25882087)

Interactions in context:
- pyrazolanthrone inhibits the reaction [the compound results in increased activity of CASP3 protein] (PMID 25882087)
- pyrazolanthrone inhibits the reaction [the compound results in increased activity of CASP7 protein] (PMID 25882087)
- the compound inhibits the reaction [Acetaminophen results in increased phosphorylation of MAPK8 protein] (PMID 33290831)
- the compound inhibits the reaction [Acetaminophen results in increased phosphorylation of MAPK9 protein] (PMID 33290831)
- the compound inhibits the reaction [Sodium Chloride results in increased expression of PTGS2 protein] (PMID 16024921)

Effects on cell and tissue processes:
- Acetylcysteine inhibits the reaction [the compound results in increased apoptotic process], in Blood Cells, Cell Line, Tumor (PMID 25882087)
- pyrazolanthrone inhibits the reaction [the compound results in increased apoptotic process], in Blood Cells, Cell Line, Tumor (PMID 25882087)
- the compound results in increased apoptotic process, in Blood Cells, Cell Line, Tumor (PMID 25882087)
- the compound results in decreased glutathione biosynthetic process, in Blood Cells, Cell Line, Tumor (PMID 25882087)
- the compound inhibits the reaction [[Acetaminophen results in increased chemical synthesis of Peroxynitrous Acid] which results in increased peptidyl-tyrosine modification], in Liver (PMID 27002509)
- the compound inhibits the reaction [Acetaminophen results in increased positive regulation of apoptotic DNA fragmentation], in Liver (PMID 27002509)
- Acetylcysteine inhibits the reaction [the compound results in increased reactive oxygen species metabolic process], in Blood Cells, Cell Line, Tumor (PMID 25882087)
- the compound results in increased reactive oxygen species metabolic process, in Blood Cells, Cell Line, Tumor (PMID 25882087)
- the compound results in increased removal of superoxide radicals, in Liver, Cytosol (PMID 33290831)

Compound: TEMPO (MeSH C003959)
